Pathway figure: The putative gluconeogenesis pathway in Leishmania promastigotes (A) and amastigotes (B) suggested in this study
Paper: Gluconeogenesis in Leishmania mexicana. Dayana Rodriguez-Contreras, et al. J Biol Chem. 2014 Nov 21;289(47):32989-33000. PMC4239644, F7

Caption: Schematic representation of the putative gluconeogenesis pathway in Leishmania promastigotes (A) and amastigotes (B) suggested in this study. Enzymes are shown in boxes. Not all enzymes and reactions in the pathway are shown for simplicity. Double chevron arrows indicate traffic through membranes. Dashed lines indicate suggested reactions or situations. Gray arrows indicate unknown reactions or situations. B, mitochondrial compartment is not shown for simplicity. Abbreviations used are as follows: ALAT, alanine aminotransferase; ASAT, aspartate aminotransferase; 1,3BPG, 1,3-bisphosphoglycerate; DHAP, dihydroxyacetone phosphate; FBPase, fructose-1,3-bisphosphatase; GAP, glyceraldehyde 3-phosphate; 3PG, 3-phosphoglycerate; cMDH, cytosolic malate dehydrogenase; gMDH, glycosomal malate dehydrogenase; PDH, pyruvate dehydrogenase; PPP, pentose phosphate pathway; TCA cycle, tricarboxylic acid cycle.
